MNXR168753: reaction in the MetaNetX namespace

Reaction: 2 malonyl-CoA + 16-hydroxyhexadecanoyl-CoA + 2 H(+) = 2 CO2 + 4-hydroxy-6-(15-hydroxypentadecyl)-pyran-2-one + 3 CoA
Mass and charge balanced.
Compounds:
- malonyl-CoA (MNXM1106093; chebi:57384), C24H33N7O19P3S, charge -5, SMILES CC(C)(COP(=O)([O-])OP(=O)([O-])OC[C@H]1O[C@@H](N2C=NC3=C2N=CN=C3N)[C@H](O)[C@@H]1OP(=O)([O-])[O-])[C@@H](O)C(=O)NCCC(=O)NCCSC(=O)CC(=O)[O-]
- 16-hydroxyhexadecanoyl-CoA (MNXM145650; chebi:84207), C37H62N7O18P3S, charge -4, SMILES CC(C)(COP(=O)([O-])OP(=O)([O-])OC[C@H]1O[C@@H](N2C=NC3=C2N=CN=C3N)[C@H](O)[C@@H]1OP(=O)([O-])[O-])[C@@H](O)C(=O)NCCC(=O)NCCSC(=O)CCCCCCCCCCCCCCCO
- H(+) (MNXM1; mnx:PROTON), H, charge 1, SMILES [H+]
- CO2 (MNXM13; chebi:16526), CO2, charge 0, SMILES O=C=O
- 4-hydroxy-6-(15-hydroxypentadecyl)-pyran-2-one (MNXM146955; chebi:85477), C20H34O4, charge 0, SMILES O=C1C=C(O)C=C(CCCCCCCCCCCCCCCO)O1
- CoA (MNXM727276; chebi:57287), C21H32N7O16P3S, charge -4, SMILES CC(C)(COP(=O)([O-])OP(=O)([O-])OC[C@H]1O[C@@H](N2C=NC3=C2N=CN=C3N)[C@H](O)[C@@H]1OP(=O)([O-])[O-])[C@@H](O)C(=O)NCCC(=O)NCCS

The same reaction in each source database:
- Rhea 45864: 16-hydroxyhexadecanoyl-CoA + 2 malonyl-CoA + 2 H(+) = 4-hydroxy-6-(15-hydroxypentadecyl)-pyran-2-one + 2 CO2 + 3 CoA
